A KEGG ortholog group

[Functional classification]
* KEGG Orthology (KO) > Brite Hierarchies > Protein families: signaling and cellular processes > Transporters
* Transporters > Other transporters > Pores ion channels

Name of this ortholog: miniconductance mechanosensitive channel
KEGG ortholog K22051
Symbol: mscM, bspA

[Genes in model organisms]
* Escherichia coli K-12 MG1655: mscM

[Cross-references]
* COG: COG3264
* GO: 0008381
* TC: 1.A.23.1.2 1.A.23.1.3

[References]
* Edwards MD et al. Characterization of three novel mechanosensitive channel activities in Escherichia coli. Channels (Austin) 6:272-81 (2012) PMID:22874652
